2-(1-(3-dimethylaminopropyl)-5-methoxyindol-3-yl)-3-(1H-indol-3-yl)maleimide
Rattus norvegicus, Comparative Toxicogenomics Database, MeSH C465664

2-(1-(3-dimethylaminopropyl)-5-methoxyindol-3-yl)-3-(1H-indol-3-yl)maleimide results in decreased phosphorylation of protein:
- Mapk1, Mapk3 (PMID 30940546)
- Ep300 (PMID 26833564)

2-(1-(3-dimethylaminopropyl)-5-methoxyindol-3-yl)-3-(1H-indol-3-yl)maleimide results in decreased expression of protein:
- Aqp5 (PMID 26833564)

2-(1-(3-dimethylaminopropyl)-5-methoxyindol-3-yl)-3-(1H-indol-3-yl)maleimide results in increased expression of protein:
- Sftpc (PMID 26833564)

Interactions in context:
- 2-(1-(3-dimethylaminopropyl)-5-methoxyindol-3-yl)-3-(1H-indol-3-yl)maleimide inhibits the reaction [[cirazoline results in increased activity of ADRA1A protein] which results in increased transport of Glucose] (PMID 15550506)
- 2-(1-(3-dimethylaminopropyl)-5-methoxyindol-3-yl)-3-(1H-indol-3-yl)maleimide inhibits the reaction [EDN1 protein results in increased phosphorylation of STAT3 protein] (PMID 30670587)
- 2-(1-(3-dimethylaminopropyl)-5-methoxyindol-3-yl)-3-(1H-indol-3-yl)maleimide inhibits the reaction [Bmk NT1 toxin, Buthus martensii Karsch results in increased phosphorylation of MAPK1 protein] (PMID 30940546)
- 2-(1-(3-dimethylaminopropyl)-5-methoxyindol-3-yl)-3-(1H-indol-3-yl)maleimide inhibits the reaction [Bmk NT1 toxin, Buthus martensii Karsch results in increased phosphorylation of MAPK3 protein] (PMID 30940546)
- 2-(1-(3-dimethylaminopropyl)-5-methoxyindol-3-yl)-3-(1H-indol-3-yl)maleimide inhibits the reaction [Tetrachlorodibenzodioxin results in decreased expression of SLC1A2 protein] (PMID 26988466)
- 2-(1-(3-dimethylaminopropyl)-5-methoxyindol-3-yl)-3-(1H-indol-3-yl)maleimide inhibits the reaction [25-hydroxyprotopanaxadiol results in increased phosphorylation of STK11 protein] (PMID 33676887)

Effects on cell and tissue processes:
- 2-(1-(3-dimethylaminopropyl)-5-methoxyindol-3-yl)-3-(1H-indol-3-yl)maleimide inhibits the reaction [Dexmedetomidine inhibits the reaction [Lidocaine results in increased apoptotic process]], in Spine, Lumbar Vertebrae, Neurons (PMID 30240660)
- 2-(1-(3-dimethylaminopropyl)-5-methoxyindol-3-yl)-3-(1H-indol-3-yl)maleimide inhibits the reaction [Bmk NT1 toxin, Buthus martensii Karsch results in decreased cell growth], in Cerebrum, Neurons, Cells, Cultured (PMID 30940546)
- 2-(1-(3-dimethylaminopropyl)-5-methoxyindol-3-yl)-3-(1H-indol-3-yl)maleimide inhibits the reaction [Dexmedetomidine inhibits the reaction [Lidocaine results in increased necrotic cell death]], in Spine, Lumbar Vertebrae, Neurons (PMID 30240660)
- 2-(1-(3-dimethylaminopropyl)-5-methoxyindol-3-yl)-3-(1H-indol-3-yl)maleimide inhibits the reaction [Dexmedetomidine inhibits the reaction [Lidocaine results in increased nucleus disassembly]], in Spine, Lumbar Vertebrae, Neurons (PMID 30240660)
- 2-(1-(3-dimethylaminopropyl)-5-methoxyindol-3-yl)-3-(1H-indol-3-yl)maleimide results in decreased protein kinase C signaling, in Pulmonary Alveoli, Epithelial Cells, Cells, Cultured (PMID 26833564)
